A biochemical reaction

[Equation]
5'-S-Methyl-5'-thioinosine + Orthophosphate <=> Hypoxanthine + S-Methyl-5-thio-D-ribose 1-phosphate

[Compounds]
- Orthophosphate (C00009, H3PO4)
- Hypoxanthine (C00262, C5H4N4O)
- S-Methyl-5-thio-D-ribose 1-phosphate (C04188, C6H13O7PS)
- 5'-S-Methyl-5'-thioinosine (C19787, C11H14N4O4S)

[Substrate-product pairs]
- Hypoxanthine / 5'-S-Methyl-5'-thioinosine (RC00063)

[Pathways]
- Cysteine and methionine metabolism (map00270)
- Metabolic pathways (map01100)

The reaction described above: S-methyl-5'-thioinosine:phosphate S-methyl-5-thio-alpha-D-ribosyl-transferase
KEGG reaction R09668

[Enzymes]
- S-methyl-5'-thioinosine phosphorylase (EC 2.4.2.44)

[Orthologs]
- 5'-methylthioinosine phosphorylase (mtiP, K19696)

[Cross-references]
- RHEA: 30646
